GM2A: pathway-derived functional interactions
Reactome functional interaction network. Organism: Homo sapiens.

GM2A is acted on by [catalysis] GLB1, HEXA, HEXB.
GM2A is acted on by [expression control] JUN, TFAP2A.